One subsystem of iETEC_1333, a genome-scale metabolic model of Escherichia coli ETEC H10407: 7 reactions.

Boundary reactions, cytosol, leaves the system: P-Cresol; 5'-deoxyribose; Aminoacetaldehyde; S-Adenosyl-4-methylthio-2-oxobutanoate; (2R,4S)-2-methyl-2,3,3,4-tetrahydroxytetrahydrofuran; Oxamate.
Boundary reactions, periplasm, leaves the system: 2 3 2'3' Tetrakis beta hydroxymyristoyl D glucosaminyl 1 6 beta D glucosamine 1 4' bisphosphate.

Subsystem: Intracellular demand